Reaction: NADH + 2 O2 + 2 Nitric oxide <-> NAD+ + H+ + 2 Nitrate (SABIO-RK)

Cupriavidus necator: nitric oxide dioxygenase (EC 1.14.12.17), hmp (P39662). Source: Nitric-oxide dioxygenase activity and function of flavohemoglobins. sensitivity to nitric oxide and carbon monoxide inhibition (PMID 10922365).
  - O2 + Nitric oxide + NADH => NAD+ + Nitrate + H+; cofactor FAD; pH 7.8, 37 °C; concentration(NADH) 0 to 0.0001 M, Km(NADH) 7e-05 M, concentration(FAD) 1e-06 M, concentration(Nitric oxide) 1.8e-06 M, kcat 290 s^-1, concentration(O2) 0.0002 M
  - NADH + O2 + Nitric oxide => NAD+ + H+ + Nitrate; cofactor FAD; pH 7.8, 37 °C; concentration(O2) 2.5e-05 to 0.0002 M, concentration(NADH) 0.0001 M, Km(Nitric oxide) 1e-07 M, concentration(FAD) 1e-06 M
  - NADH + Nitric oxide + O2 => NAD+ + Nitrate + H+; cofactor FAD; pH 7.8, 37 °C; concentration(NADH) 0.0002 M, concentration(FAD) 1e-06 M, Km(O2) 8e-05 M, concentration(Nitric oxide) 7.5e-07 M
  - O2 + NADH + Nitric oxide => H+ + NAD+ + Nitrate; cofactor FAD; pH 7.8, 37 °C; kcat 120 s^-1, concentration(NADH) 0.0001 M, concentration(FAD) 1e-06 M, concentration(O2) 0.0002 M, concentration(Nitric oxide) 1e-06 M
  - Nitric oxide + O2 + NADH => Nitrate + NAD+ + H+; cofactor FAD; pH 7.8, 20 °C; concentration(NADH) 0.0001 M, concentration(FAD) 1e-06 M, kcat 7.4 s^-1, concentration(Nitric oxide) 1e-06 M, concentration(O2) 0.0002 M
  - Nitric oxide + O2 + NADH => NAD+ + H+ + Nitrate; cofactor FAD; pH 7.8, 37 °C; concentration(Nitric oxide) 1e-06 M, concentration(NADH) 0.0001 M, concentration(FAD) 1e-06 M, kcat 141 s^-1, concentration(O2) 0.0002 M
  - Nitric oxide + O2 + NADH => Nitrate + H+ + NAD+; inhibited by Carbon monoxide; cofactor FAD; rate law Competitive inhibition; pH 7.8, 37 °C; concentration(Carbon monoxide) 0 to 2e-06 M, Ki(Carbon monoxide) 5e-07 M, concentration(FAD) 1e-06 M, concentration(NADH) 0.0002 M, concentration(Nitric oxide) 7.5e-07 M
Escherichia coli: nitric oxide dioxygenase (EC 1.14.12.17), hmp (P24232). Source: Steady-state and transient kinetics of Escherichia coli nitric-oxide dioxygenase (flavohemoglobin). The B10 tyrosine hydroxyl is essential for dioxygen binding and catalysis (PMID 10777548).
  - O2 + Nitric oxide + NADH => NAD+ + Nitrate + H+; cofactor Heme, FAD; Vmax 240 s^-1, concentration(FAD) 1e-06 M, concentration(O2) 0.0002 M, concentration(Nitric oxide) 1e-06 M, concentration(NADH) 0.0001 M
  - Nitric oxide + NADH + O2 => H+ + NAD+ + Nitrate; cofactor FAD, Heme
  - NADH + Nitric oxide + O2 => H+ + NAD+ + Nitrate; cofactor Heme, FAD; recombinant; pH 7.8, 37 °C; concentration(O2) 5e-06 to 0.001 M, concentration(FAD) 1e-06 M, concentration(Nitric oxide) 2.5e-08 to 1e-05 M, Km(O2) 8e-05 to 0.0001 M, Km(Nitric oxide) 2.8e-07 M, Vmax 670 s^-1, concentration(NADH) 6.25e-07 to 2e-05 M, Km(NADH) 4.8e-06 M
  - O2 + NADH + Nitric oxide => NAD+ + Nitrate + H+; cofactor FAD, Heme; recombinant; pH 7.8, 20 °C; concentration(O2) 2.5e-05 to 0.0002 M, concentration(NADH) 6.25e-07 to 2e-05 M, concentration(Nitric oxide) 2.5e-08 to 1e-05 M, Km(NADH) 3.2e-06 M, Km(O2) 2.7e-05 M, Vmax 94 s^-1, concentration(FAD) 1e-06 M, Km(Nitric oxide) 1.1e-07 M
  - NADH + O2 + Nitric oxide => H+ + NAD+ + Nitrate; cofactor FAD, Heme; recombinant; pH 7.8, 20 °C; Km(NADH) 2.9e-06 M, concentration(Nitric oxide) 1e-06 M, Km(O2) 2.4e-06 M, Vmax 90 s^-1, concentration(FAD) 1e-06 M, Km(Nitric oxide) 0 to 1.5e-07 M
  - NADH + O2 + Nitric oxide => NAD+ + H+ + Nitrate; cofactor Heme, FAD; concentration(NADH) 1e-05 M, concentration(O2) 0.0002 M, concentration(Enzyme) 1e-10 M, concentration(FAD) 2e-08 to 1e-06 M, Kd(FAD) 4e-08 M, concentration(Nitric oxide) 2e-06 M
  - Nitric oxide + NADH + O2 => NAD+ + Nitrate + H+; cofactor Heme, FAD; rate law Michaelis-Menten; recombinant; pH 7.8, 37 °C; concentration(FAD) 1e-06 M, concentration(O2) 5e-06 to 0.00015 M, concentration(Nitric oxide) 1e-07 M, concentration(NADH) 0.0001 M, Km(O2) 3.5e-05 M
  - O2 + Nitric oxide + NADH => NAD+ + H+ + Nitrate; cofactor Heme, FAD; rate law Michaelis-Menten; recombinant; pH 7.8, 20 °C; Km(O2) 1.3e-05 M, concentration(O2) 5e-06 to 0.00015 M, concentration(FAD) 1e-06 M, concentration(NADH) 0.0001 M, concentration(Nitric oxide) 1e-07 M
  - NADH + O2 + Nitric oxide => Nitrate + H+ + NAD+; cofactor Heme, FAD; rate law Michaelis-Menten; recombinant; pH 7.8, 20 °C; concentration(O2) 0.0002 M, concentration(Nitric oxide) 5e-08 to 1e-06 M, Km(Nitric oxide) 4e-07 M
Escherichia coli: nitric oxide dioxygenase (EC 1.14.12.17), hmp (P24232). Source: Nitric-oxide dioxygenase activity and function of flavohemoglobins. sensitivity to nitric oxide and carbon monoxide inhibition (PMID 10922365).
  - NADH + O2 + Nitric oxide => NAD+ + Nitrate + H+; cofactor FAD; pH 7.8, 37 °C; kcat 365 s^-1, concentration(FAD) 1e-06 M, concentration(Nitric oxide) 1.8e-06 M, Km(NADH) 3e-06 M, concentration(NADH) 0 to 0.0001 M, concentration(O2) 0.0002 M
  - Nitric oxide + NADH + O2 => NAD+ + Nitrate + H+; cofactor FAD; pH 7.8, 37 °C; concentration(O2) 2.5e-05 to 0.0002 M, Km(Nitric oxide) 2.5e-07 M, concentration(NADH) 0.0001 M, concentration(FAD) 1e-06 M
  - NADH + Nitric oxide + O2 => NAD+ + Nitrate + H+; cofactor FAD; pH 7.8, 37 °C; concentration(Nitric oxide) 7.5e-07 M, concentration(FAD) 1e-06 M, Km(O2) 9e-05 M, concentration(NADH) 0.0002 M
  - O2 + Nitric oxide + NADH => H+ + Nitrate + NAD+; cofactor FAD; pH 7.8, 37 °C; concentration(Nitric oxide) 1e-06 M, concentration(O2) 0.0002 M, concentration(FAD) 1e-06 M, kcat 240 s^-1, concentration(NADH) 0.0001 M
  - O2 + NADH + Nitric oxide => H+ + NAD+ + Nitrate; cofactor FAD; pH 7.8, 20 °C; concentration(Nitric oxide) 1e-06 M, concentration(O2) 0.0002 M, concentration(FAD) 1e-06 M, concentration(NADH) 0.0001 M, kcat 90 s^-1
  - O2 + NADH + Nitric oxide => H+ + Nitrate + NAD+; cofactor FAD; pH 7.8, 37 °C; concentration(O2) 0.0002 M, kcat 232 s^-1, concentration(Nitric oxide) 1e-06 M, concentration(NADH) 0.0001 M, concentration(FAD) 1e-06 M
  - O2 + NADH + Nitric oxide => NAD+ + Nitrate + H+; inhibited by Carbon monoxide; cofactor FAD; rate law Competitive inhibition; pH 7.8, 37 °C; concentration(Nitric oxide) 7.5e-07 M, concentration(Carbon monoxide) 0 to 2e-06 M, Ki(Carbon monoxide) 1e-06 M, concentration(FAD) 1e-06 M, concentration(NADH) 0.0002 M
Escherichia coli: nitric oxide dioxygenase (EC 1.14.12.17), hmp (P24232). Source: Escherichia coli flavohaemoglobin (Hmp) with equistoichiometric FAD and haem contents has a low affinity for dioxygen in the absence or presence of nitric oxide (PMID 11139382).
  - Nitric oxide + O2 + NADH => NAD+ + Nitrate + H+; cofactor FAD; rate law Michaelis-Menten; pH 7, 37 °C; Km(O2) 1.5e-05 ± 6e-06 M, concentration(NADH) 0.0005 M, Vmax 5.967e-06 ± 5e-07 mol s^-1 g^-1, concentration(O2) 0 to 0.0002 M, concentration(FAD) 1.5e-05 M
  - Nitric oxide + NADH + O2 => NAD+ + Nitrate + H+; rate law Michaelis-Menten; pH 7, 37 °C; Vmax 5.75e-06 ± 1.667e-07 mol s^-1 g^-1, concentration(O2) 0 to 0.0002 M, Km(O2) 8e-05 ± 2e-05 M, concentration(NADH) 0.0005 M
  - Nitric oxide + NADH + O2 => Nitrate + H+ + NAD+; inhibited by Cyanide; cofactor FAD; Kd(Cyanide) 3e-06 M, concentration(FAD) 1.5e-05 M
  - O2 + Nitric oxide + NADH => NAD+ + Nitrate + H+; rate law Michaelis-Menten; pH 7, 37 °C; Km(O2) 4.7e-05 ± 1e-05 M, Vmax 0.0001333 to 0.0001833 mol s^-1 g^-1, concentration(O2) 0 to 0.00022 M, concentration(Nitric oxide) 3.6e-05 M, concentration(NADH) 0.0005 M
  - Nitric oxide + NADH + O2 => NAD+ + H+ + Nitrate; cofactor FAD; rate law Michaelis-Menten; pH 7, 37 °C; concentration(FAD) 1.5e-05 M, Km(O2) 6e-05 ± 7.4e-06 M, concentration(NADH) 0.0005 M, concentration(Nitric oxide) 3.6e-05 M, concentration(O2) 0 to 0.00022 M
Escherichia coli: nitric oxide dioxygenase (EC 1.14.12.17), hmp (P24232). Source: Flavohemoglobin denitrosylase catalyzes the reaction of a nitroxyl equivalent with molecular oxygen (PMID 11517313).
  - Nitric oxide + O2 + NADH => Nitrate + NAD+ + H+; rate law Michaelis-Menten; pH 7, 10 °C; kcat 15 s^-1, Km(O2) 2.5e-05 M, concentration(O2) 9e-06 to 0.000125 M
Giardia lamblia: nitric oxide dioxygenase (EC 1.14.12.17), hmpA (E2RTZ4). Source: Flavohemoglobin and nitric oxide detoxification in the human protozoan parasite Giardia intestinalis (PMID 20691663).
  - Nitric oxide + NADH + O2 => H+ + NAD+ + Nitrate; cofactor Heme, FAD; recombinant; pH 7, 37 °C; concentration(Nitric oxide) 1e-06 M, Km(O2) 2.2e-05 ± 7e-06 M, concentration(NADH) 0.0001 M, kcat 116 ± 10 s^-1, concentration(O2) 0 to 0.00025 M, concentration(FAD) 1e-06 M, concentration(unknown compound) 1e-10 M
Saccharomyces cerevisiae: nitric oxide dioxygenase (EC 1.14.12.17), YHB1 (P39676). Source: Nitric-oxide dioxygenase activity and function of flavohemoglobins. sensitivity to nitric oxide and carbon monoxide inhibition (PMID 10922365).
  - NADH + Nitric oxide + O2 => NAD+ + H+ + Nitrate; cofactor FAD; pH 7.8, 37 °C; concentration(O2) 0.0002 M, Km(NADH) 2.8e-05 M, concentration(NADH) 0 to 0.0001 M, concentration(FAD) 1e-06 M, kcat 112 s^-1, concentration(Nitric oxide) 1.8e-06 M
  - O2 + NADH + Nitric oxide => NAD+ + H+ + Nitrate; cofactor FAD; pH 7.8, 37 °C; concentration(FAD) 1e-06 M, concentration(NADH) 0.0001 M, concentration(O2) 2.5e-05 to 0.0002 M, Km(Nitric oxide) 1.3e-07 M
  - NADH + O2 + Nitric oxide => Nitrate + NAD+ + H+; cofactor FAD; pH 7.8, 37 °C; concentration(Nitric oxide) 7.5e-07 M, concentration(NADH) 0.0002 M, concentration(FAD) 1e-06 M, Km(O2) 6e-05 M
  - NADH + O2 + Nitric oxide => H+ + Nitrate + NAD+; cofactor FAD; pH 7.8, 37 °C; concentration(O2) 0.0002 M, concentration(FAD) 1e-06 M, concentration(Nitric oxide) 1e-06 M, concentration(NADH) 0.0001 M, kcat 80 s^-1
  - Nitric oxide + O2 + NADH => H+ + NAD+ + Nitrate; cofactor FAD; pH 7.8, 20 °C; concentration(FAD) 1e-06 M, concentration(NADH) 0.0001 M, concentration(O2) 0.0002 M, concentration(Nitric oxide) 1e-06 M, kcat 3.9 s^-1
  - Nitric oxide + O2 + NADH => NAD+ + H+ + Nitrate; cofactor FAD; pH 7.8, 37 °C; concentration(O2) 0.0002 M, concentration(NADH) 0.0001 M, concentration(Nitric oxide) 1e-06 M, kcat 91 s^-1, concentration(FAD) 1e-06 M
  - O2 + Nitric oxide + NADH => Nitrate + NAD+ + H+; inhibited by Carbon monoxide; cofactor FAD; rate law Competitive inhibition; pH 7.8, 37 °C; concentration(Nitric oxide) 7.5e-07 M, Ki(Carbon monoxide) 1e-06 M, concentration(FAD) 1e-06 M, concentration(Carbon monoxide) 0 to 2e-06 M, concentration(NADH) 0.0002 M